Nsun4: innate immunity interactions
Curated in InnateDB. Organism: Mus musculus.

- Whsc1l1 interacts with Nsun4 (transcriptional regulation; Nsun4 dna). chromatin immunoprecipitation array, CD4-positive helper T cell, PMID 19710469